# 4-Hydroxy-L-threonine <=> 3-Aminopropane-1,2-diol + CO2
KEGG reaction R05087

[Equation]
4-Hydroxy-L-threonine <=> 3-Aminopropane-1,2-diol + CO2

[Compounds]
- CO2 (C00011, CO2)
- 4-Hydroxy-L-threonine (C06056, C4H9NO4)
- 3-Aminopropane-1,2-diol (C06057, C3H9NO2)

[Substrate-product pairs]
- 4-Hydroxy-L-threonine / 3-Aminopropane-1,2-diol (RC00517)

[Enzymes]
- (EC 4.1.1.-)
